MNXR157476: reaction in the MetaNetX namespace

Reaction: Formimino-glycine (MNXM1092978) + (6S)-5,6,7,8-tetrahydrofolate (MNXM1103936) = 5-Formiminotetrahydrofolate (MNXM1364551) + glycine (MNXM29)
Not balanced or not checked.
Compounds:
- Formimino-glycine (MNXM1092978; biggM:fgly)
- (6S)-5,6,7,8-tetrahydrofolate (MNXM1103936; chebi:57453), C19H21N7O6, charge -2, SMILES NC1=NC2=C(N[C@@H](CNC3=CC=C(C(=O)N[C@@H](CCC(=O)[O-])C(=O)[O-])C=C3)CN2)C(=O)N1
- 5-Formiminotetrahydrofolate (MNXM1364551; vmhM:5forthf), C20H22N8O6, charge -2, SMILES [H]/N=C\N1C2=C(NC[C@@H]1CNC1=CC=C(C(=O)N[C@@H](CCC(=O)[O-])C(=O)O)C=C1)N/C(=N\[H])N=C2[O-]
- glycine (MNXM29; chebi:57305), C2H5NO2, charge 0, SMILES [NH3+]CC(=O)[O-]

The same reaction in each source database:
- BiGG FTHFGFT: Glycine + 5-Formiminotetrahydrofolate = 5,6,7,8-Tetrahydrofolate + Formimino-glycine
